# UBC13-UEV1A ubiquitin-conjugating enzyme E2 complex
Organism: Mus musculus
Complex Portal accession: CPX-616
Also called: BLU-CROC1 complex; UBC13 - UEV-1 complex; TRAF6-Regulated IKK Activator 1 complex; UBC13-CROC1 complex; UBC13-UEV1 complex; UBC13 - CROC-1 complex; BLU-UEV1 complex; TRIKA1
Assembly: Heterodimer

Implicated in the non-proteolytic regulation of signaling pathways by contributing to the addition of lysine 63-linked ubiquitin chains to proteins. Transfers the thioester-bound donor ubiquitin from Ube2n onto the Ube2v1 catalytically inactive E2 variant. The heterodimer, together with the RING ubiquitin ligase Traf6, then catalyzes the formation of multiubiquitin chains linked by isopeptide bonds between Lys-63 and the C-terminus of the next monomer in the chain. This type of polyubiquitination does not lead to protein degradation by the proteasome but instead mediates activation of target genes by activating intracellular signaling cascades, in particular TRAF-dependent NF-kappa-B signaling.

Properties: Although Ube2v1 is structurally similar to Ube2n it has no catalytic activity but provides context-specificity to the activity of Ube2n.

Gene Ontology: UBC13-MMS2 complex (GO:0031372); ubiquitin conjugating enzyme activity (GO:0061631); K63-linked polyubiquitin binding (GO:0070530); positive regulation of intracellular signal transduction (GO:1902533); positive regulation of protein K63-linked ubiquitination (GO:1902523); cytosol (GO:0005829)

Components:
- Ube2n (Ubiquitin-conjugating enzyme E2 N, UniProt P61089), 1 copy
- Ube2v1 (Ubiquitin-conjugating enzyme E2 variant 1, UniProt Q9CZY3), 1 copy

EC: 2.3.2.23
Evidence: biological system reconstruction evidence based on orthology evidence used in manual assertion (ECO:0005544)
References: PMID 11057907, PMID 16129784